Relationship between visceral obesity, sphingolipids, and metabolic abnormalities
From Molecules to the Clinic: Linking Schizophrenia and Metabolic Syndrome through Sphingolipids Metabolism. Rolando I. Castillo, et al. Front Neurosci. 2016;10:488. PMC5100552, Figure 3

Relationship between visceral obesity, sphingolipids, and metabolic abnormalities. Saturated fatty acids are included in the sphingolipid pathways and are synthesized to ceramides. Ceramides affect the insulin signaling pathway and favor the atherothrombotic process through different metabolic pathways.
